Organism: Mus musculus

Receptors in cell-cell communication lists:
Ccr6 (C-C chemokine receptor type 6): listed by Baccin 2020, ConnectomeDB2025, OmniPath ligrecextra; stimulation; secreted ligand; curators' verdict: not expressed; PMID 11714836, 10521347, 25585877, 20483750, 20068036, 25122636, 26198319
Tlr4 (Toll-like receptor 4): listed by ConnectomeDB2025, OmniPath ligrecextra; PMID 12411706, 19735472

Ligand: Defb3
Protein name: Beta-defensin 3